staphyloferrin A synthase
Rhea reaction RHEA:59140

Enzyme classification: EC 6.3.2.57, staphyloferrin A synthase
Equation: N(5)-[(S)-citryl]-D-ornithine + citrate + ATP = staphyloferrin A + AMP + diphosphate + H(+)
Left side:
- N(5)-[(S)-citryl]-D-ornithine [N5-[(S)-citryl]-D-ornithine(2−)]: CHEBI:142972; formula C11H16N2O8, charge -2; SMILES [NH3+][C@H](CCCNC(=O)C[C@](O)(CC(=O)[O-])C(=O)[O-])C(=O)[O-]
- citrate [citrate(3−)]: CHEBI:16947; formula C6H5O7, charge -3; SMILES O=C([O-])CC(O)(CC(=O)[O-])C(=O)[O-]
- ATP [ATP(4−)]: CHEBI:30616; formula C10H12N5O13P3, charge -4; SMILES Nc1ncnc2c1ncn2[C@@H]1O[C@H](COP(=O)([O-])OP(=O)([O-])OP(=O)([O-])[O-])[C@@H](O)[C@H]1O
Right side:
- staphyloferrin A [staphyloferrin A(5−)]: CHEBI:142973; formula C17H19N2O14, charge -5; SMILES O=C([O-])C[C@@](O)(CC(=O)NCCC[C@@H](NC(=O)C[C@@](O)(CC(=O)[O-])C(=O)[O-])C(=O)[O-])C(=O)[O-]
- AMP [adenosine 5'-monophosphate(2−)]: CHEBI:456215; formula C10H12N5O7P, charge -2; SMILES Nc1ncnc2c1ncn2[C@@H]1O[C@H](COP(=O)([O-])[O-])[C@@H](O)[C@H]1O
- diphosphate [diphosphate(3−)]: CHEBI:33019; formula HO7P2, charge -3; SMILES O=P([O-])([O-])OP(=O)([O-])O
- H(+) [hydron]: CHEBI:15378; formula H, charge 1; SMILES [H+]
Reaction SMILES (left to right): [NH3+][C@H](CCCNC(=O)C[C@](O)(CC(=O)[O-])C(=O)[O-])C(=O)[O-].O=C([O-])CC(O)(CC(=O)[O-])C(=O)[O-].NC1=NC=NC2=C1N=CN2[C@@H]1O[C@H](COP(=O)([O-])OP(=O)([O-])OP(=O)([O-])[O-])[C@@H](O)[C@H]1O>>O=C([O-])C[C@@](O)(CC(=O)NCCC[C@@H](NC(=O)C[C@@](O)(CC(=O)[O-])C(=O)[O-])C(=O)[O-])C(=O)[O-].NC1=NC=NC2=C1N=CN2[C@@H]1O[C@H](COP(=O)([O-])[O-])[C@@H](O)[C@H]1O.O=P([O-])([O-])OP(=O)([O-])O.[H+]
Status: approved, chemically balanced.
Cross-references: MetaCyc RXN-19521; KEGG R12354

Enzymes curated in Swiss-Prot (1 proteins, 1 organisms):
- Staphylococcus aureus (strain NCTC 8325 / PS 47): sfnaB, Staphyloferrin A synthase (Q2FW72; physiological direction left-to-right; experimental; PMID:19138128)

Literature: PMID:19138128
